Schematic representation showing that melatonin regulates VSMC calcification through an AMPK/OPA1 signaling pathway
Melatonin Attenuates Calcium Deposition from Vascular Smooth Muscle Cells by Activating Mitochondrial Fusion and Mitophagy via an AMPK/OPA1 Signaling Pathway. Wei Ren Chen, et al. Oxid Med Cell Longev. 2020;2020:5298483. PMC7196154, Figure 8

Schematic representation showing that melatonin regulates VSMC calcification through an AMPK/OPA1 signaling pathway. Melatonin activated AMPK expression, which in turn enhanced OPA1 and, subsequently, promoted mitochondrial fusion/mitophagy. Activation of mitochondrial fusion/mitophagy reduced apoptosis, oxidative stress, inflammation, and calcium deposition. These effects subsequently inhibited VSMC calcification.

Automatic matches of the figure's words to Homo sapiens gene names (unchecked): PRKAG2, PRKAA1, PRKAA2, PRKAB1, PRKAB2, PRKAG1, PRKAG3, OPA1
